Caption: Proposed biosynthetic pathway of compounds 1–14
Paper: Overexpression of a type III PKS gene affording novel violapyrones with enhanced anti-influenza A virus activity. Lukuan Hou, et al. Microb Cell Fact. 2018;17:61. PMC5898002, F6
Pathway figure: Proposed biosynthetic pathway of compounds 1–14
